MIBiG BGC0003038: Balmoralmycin

Organism: Streptomyces  sp, P01  (NCBI taxon 1931)
Biosynthetic class: PKS, Type II aromatic
Locus: ON960037.1. Evidence linking the locus to the compound: Knock-out studies [doi:10.1128/aem.01208-22]
Annotation: completeness complete, quality high, entry pending.

Compounds
- Balmoralmycin: C35H36O9, 600.2359 Da; class Macrocyclic polyketide; SMILES CCCCC/C=C/C=C/C(=O)O[C@@H]1[C@H](O[C@H](C[C@H]1O)C2=C(C3=C(C=C2)C(=O)C4=C(C3=O)C(=CC5=CC(=CC(=C54)O)C)O)O)C; structure evidence: NMR [doi:10.1128/aem.01208-22]; database ids npatlas:NPA001437

Genes, in cluster order
- balA7 (UYO79763.1): BalA7. predicted role: biosynthetic, additional
- balA4 (UYO79764.1): BalA4. predicted role: biosynthetic, additional
- balA1 (UYO79765.1): BalA1. predicted role: biosynthetic; domain order PKS_KS(Iterative-KS)
- balA2 (UYO79766.1): BalA2. predicted role: biosynthetic; domain order PKS_KS(Iterative-KS)
- balA3 (UYO79767.1): BalA3. predicted role: biosynthetic, additional; domain order ACP
- balA6 (UYO79768.1): BalA6. predicted role: biosynthetic, additional; domain order PKS_KR
- balA5 (UYO79769.1): BalA5. predicted role: biosynthetic, additional; domain order Polyketide_cyc2 - Polyketide_cyc2
- balA8 (UYO79770.1): BalA8. predicted role: biosynthetic, additional
- balA9 (UYO79771.1): BalA9. predicted role: biosynthetic, additional; domain order PKS_KR
- balEX (UYO79772.1): BalEX. predicted role: transport
- balA10 (UYO79773.1): BalA10
- balA11 (UYO79774.1): BalA11
- balB7 (UYO79775.1): BalB7. predicted role: biosynthetic, additional; domains MGT
- balB1 (UYO79776.1): BalB1. predicted role: biosynthetic, additional; domains NTP_transf_3
- balB4 (UYO79777.1): BalB4. predicted role: biosynthetic, additional
- balB2 (UYO79778.1): BalB2. predicted role: biosynthetic, additional; domain order NAD_binding_4
- balB5 (UYO79779.1): BalB5. predicted role: biosynthetic, additional; domains RmlD_sub_bind
- UYO79780.1: BalB3
- balC3 (UYO79781.1): BalC3. predicted role: biosynthetic, additional
- balC8 (UYO79782.1): BalC8
- balA12 (UYO79783.1): BalA12. predicted role: biosynthetic, additional
- balC7 (UYO79784.1): BalC7. predicted role: biosynthetic, additional; domain order PP-binding
- balC2 (UYO79785.1): BalC2. predicted role: biosynthetic; domain order PKS_KS(Iterative-KS)
- balC1 (UYO79786.1): BalC1. predicted role: biosynthetic; domains t2fas, ketoacyl-synt
- balC6 (UYO79787.1): BalC6. predicted role: biosynthetic, additional; domain order PKS_KR
- balE (UYO79788.1): BalE. predicted role: regulatory
- balReg1 (UYO79789.1): BalReg1. predicted role: regulatory
- balF (UYO79790.1): BalF

References: doi:10.1128/aem.01208-22